# (Man)1 (*)2
KEGG glycan G10540

## Properties
Composition: (Man)1 (*)2

## Comment
Same as: C00464

## Cross-references
GlyTouCan: G88014SW
